SEC14L1: innate immunity interactions
Curated in InnateDB. Organism: Homo sapiens.

DDX58 interacts with SEC14L1 (physical association). anti bait coimmunoprecipitation, epithelial cell, embryonic kidney cell line, PMID 23843640